Possible Homo sapiens genes, matched automatically to the figure's text: XRCC1, LIG3, PARP1, PARP2, PNKP, TDP1, APTX, LIG1, FEN1, RFC2, PCNA, RFC1, RFC3, RFC4, RAD50, MRE11, ATM, BRCA1, BRCA2, RAD51

Caption: Pathogenic variants in multiple genes involved in single-strand break repair and double-strand break repair result in ataxia., Key proteins in the repair pathways are shown; those directly linked with ataxia are in bold and highlighted in green. TDP1 is associated with spinocerebellar ataxia with axonal neuropathy-1 (SCAN1); XRCC1 is associated with autosomal recessive spinocerebellar ataxia-26 (SCAR26); PNKP is associated with ataxia-oculomotor apraxia-4 (AOA4); APTX is associated with ataxia-oculomotor apraxia-1 (AOA1); PCNA is associated with ataxia-telangiectasia–like disorder-2 (ATLD2); RFC1 is associated with cerebellar ataxia, neuropathy, and vestibular areflexia syndrome (CANVAS); MRE11 is associated with ataxia-telangiectasia–like disorder-1 (ATLD1); ATM is associated with ataxia-telangiectasia. nt = nucleotide.
Paper: RFC1-Related Disease. Kayli Davies, et al. Neurol Genet. 2022 Oct;8(5):e200016. PMC9425222, F3
Pathway figure: DNA Repair Pathway Genes Associated With Ataxia
